Dynamics of host immune responses to SARS-CoV-2
Dynamics of host immune responses to SARS-CoV-2. Reza Taherkhani, et al. World J Clin Cases. 2021 Jun 26;9(18):4480-4490. PMC8223819, F1

Schematic representation of antibody-dependent enhancement of viral infections. A: Fcγ receptor (FcγR)-mediated antibody-dependent enhancement (ADE): non-neutralizing antibodies bind to virus particles. Upon binding of virus-antibody complexes to FcγRII on antigen-presenting cells or B cells, FcγRII signals through an immunoreceptor tyrosine-based activation motif on its cytoplasmic tail to upregulate pro-inflammatory cytokines, downregulate anti-inflammatory cytokines, and suppress antiviral genes expression by inhibiting the signal transducer and activator of transcription (STAT) pathway and subsequent decrease in the antiviral transcription factors such as interferon regulatory factor 1 (IRF-1) and nitric oxide synthase 2 (NOS2), resulting in increased viral replication due to suppression of the intracellular antiviral responses. Following internalization, virus–antibody immune complexes in the endosomes initiate signaling through toll-like receptor 3 (TLR3), TLR7, and TLR8 to activate immune cells. The accumulation of activated myeloid cells in the lung promotes inflammation and acute lung injury; B: Complement-mediated ADE: virus-antibody complexes activate the complement cascade, resulting in the formation of complement-coated virions and subsequent interaction with complement receptor (CR) on CR-bearing cells. The activated CR initiates intracellular signaling to promote endocytosis of the virus, suppress intracellular antiviral responses and increase viral replication. Furthermore, the formation and deposition of immune complexes in the lung can lead to cell lysis and tissue damage. ITAM: Immunoreceptor tyrosine-based activation motif.

Automatic matches of the figure's words to Homo sapiens gene names (unchecked): IL2RA, HGF, CCL3, TLR8, TLR3, TLR7, NOS2, C1S
